SCD: innate immunity interactions
Curated in InnateDB. Organism: Homo sapiens.

IRF4 interacts with SCD (transcriptional regulation; SCD dna). chromatin immunoprecipitation assays, B cell, myeloma cell line, PMID 18568025